MIR4765 (Homo sapiens): relations recorded in Comparative Toxicogenomics Database

MIR4765 is affected by sodium arsenite [PMID 28972549].